Phosphatidylethanolamine biosynthesis in Shigella boydii serotype 4 (strain Sb227)

Class: Phospholipid metabolism

Sub-pathway: phosphatidylethanolamine from CDP-diacylglycerol
Step 2 of 2: Phosphatidylserine decarboxylase proenzyme, gene psd (SBO_4297), UniProt Q31T93, EC 4.1.1.65
  a 1,2-diacyl-sn-glycero-3-phospho-L-serine + H(+) = a 1,2-diacyl-sn-glycero-3-phosphoethanolamine + CO2 [RHEA:20828]
  Cofactors: pyruvate
  Location: Cell membrane; Peripheral membrane protein
  Evidence for the pathway: by sequence model
